Pathway figure: Schematic diagram showing the proposed antisenescence mechanism of GA-D in hAMSCs
Paper: Ganoderic Acid D Protects Human Amniotic Mesenchymal Stem Cells against Oxidative Stress-Induced Senescence through the PERK/NRF2 Signaling Pathway. Yan Xu, et al. Oxid Med Cell Longev. 2020;2020:8291413. PMC7407022, F7
Automatic matches of the figure's words to Homo sapiens gene names (unchecked): GAD1, EIF2AK3, PRDX3

Caption: Schematic diagram showing the proposed antisenescence mechanism of GA-D in hAMSCs. According to this model, GA-D activating PERK results in intranuclear transfer of NRF2, which then upregulates the expression of PRDX3 and inhibits ROS. Additionally, the activation of PERK also inhibits ERS by triggering UPR, overall resulting in inhibition of senescence.
